RHEA:46256: acyl-lipid (7-3)-desaturase

Enzyme classification: EC 1.14.19.31, acyl-lipid (7-3)-desaturase
Equation: a (7Z,10Z,13Z,16Z)-docosatetraenoyl-containing glycerolipid + 2 Fe(II)-[cytochrome b5] + O2 + 2 H(+) = a (4Z,7Z,10Z,13Z,16Z)-docosapentaenoyl-containing glycerolipid + 2 Fe(III)-[cytochrome b5] + 2 H2O
Left side:
- a (7Z,10Z,13Z,16Z)-docosatetraenoyl-containing glycerolipid [(7Z,10Z,13Z,16Z)-docosatetraenoyl-containing glycerolipid]: CHEBI:88264; formula C22H35OR, charge 0; SMILES *C(=O)CCCCC/C=C\C/C=C\C/C=C\C/C=C\CCCCC
- O2 [dioxygen]: CHEBI:15379; formula O2, charge 0; SMILES O=O
- 2 x Fe(II)-[cytochrome b5]: GENERIC:10438; reactive part Fe(2+) (CHEBI:29033)
- 2 x H(+) [hydron]: CHEBI:15378; formula H, charge 1; SMILES [H+]
Right side:
- a (4Z,7Z,10Z,13Z,16Z)-docosapentaenoyl-containing glycerolipid [(4Z,7Z,10Z,13Z,16Z)-docosapentaenoyl-containing glycerolipid]: CHEBI:88265; formula C22H33OR, charge 0; SMILES *C(=O)CC/C=C\C/C=C\C/C=C\C/C=C\C/C=C\CCCCC
- 2 x Fe(III)-[cytochrome b5]: GENERIC:10439; reactive part Fe(3+) (CHEBI:29034)
- 2 x H2O [water]: CHEBI:15377; formula H2O, charge 0; SMILES O
Reaction SMILES (left to right): *C(=O)CCCCC/C=C\C/C=C\C/C=C\C/C=C\CCCCC.[Fe+2].[Fe+2].O=O.[H+].[H+]>>*C(=O)CC/C=C\C/C=C\C/C=C\C/C=C\C/C=C\CCCCC.[Fe+3].[Fe+3].[H]O[H].[H]O[H]
Status: approved, chemically balanced.
Cross-references: MetaCyc RXN-16111

Enzymes curated in Swiss-Prot (5 proteins, 5 organisms):
- Euglena gracilis: D4, Acyl-lipid (7-3)-desaturase (Q6WNG7; experimental; PMID:12911321)
- Thraustochytrium sp: Fad4, Acyl-lipid (7-3)-desaturase (Q8S3C0; experimental; PMID:11397798)
- Chlamydomonas reinhardtii (Chlamydomonas smithii): CHLREDRAFT_32523, Acyl-lipid (7-3)-desaturase, chloroplastic (I2CYZ4; curator inference; PMID:22562471)
- Diacronema lutheri (Unicellular marine alga) (Monochrysis lutheri): Plesd1, Acyl-lipid (7-3)-desaturase (Q6VPV2; curator inference; PMID:14572666)
- Rebecca salina (Marine microalga) (Pavlova salina): D4Des, Acyl-lipid (7-3)-desaturase (A0PJ29; curator inference; PMID:17291553)

Literature: PMID:17291553, PMID:12911321, PMID:14572666, PMID:11397798, PMID:22562471
